Caption: Functional capacity and muscle mass are regulated by contractile and activity and the associated calcium signaling. Two parallel calcium-dependent pathways involving calcium-calmodulin kinase (CaMK) and calcineurin (Cn) can regulate MEF2 whereas Cn is the primary pathway that regulates NFATc. Since both NFATc and MEF2 activities are attenuated during chronic diabetes mellitus as well as in both CnAα and CnAβ knockout mice, we propose that reduced Cn signaling is predominantly responsible for the decreased level of PGC-1α expression. Consequently, mitochondrial biogenesis, and the expression of proteins associated with oxidative metabolism in skeletal muscle are likely to be affected. Suppression of Cn/NFATc/MEF2 signaling, and subsequent downregulation of PGC-1α may perpetuate the decrease in muscle functional capacity and mass that accompanies diabetes mellitus.
Paper: Calcineurin signaling and PGC-1α expression are suppressed during muscle atrophy due to diabetes. Tiffany K. Roberts-Wilson, et al. Biochim Biophys Acta. ;1803(8):960-967. PMC2885580, F9
Pathway figure: Calcineurin signaling and PGC-1A expression are suppressed during muscle atrophy due to diabetes
